Formaldehyde degradation in Methylobacillus flagellatus (strain ATCC 51484 / DSM 6875 / VKM B-1610 / KT)

Class: One-carbon metabolism

Sub-pathway: formate from formaldehyde (H(4)MPT route)
Step 3 of 5: Methenyltetrahydromethanopterin cyclohydrolase, gene mch (Mfla_1658), UniProt Q9RQ04, EC 3.5.4.27
  5,10-methenyl-5,6,7,8-tetrahydromethanopterin + H2O = N(5)-formyl-5,6,7,8-tetrahydromethanopterin + H(+) [RHEA:19053]
  Location: Cytoplasm
  Function: Catalyzes the hydrolysis of methenyl-H(4)MPT(+) to 5-formyl-H(4)MPT.
Step 4 of 5: Formylmethanofuran--tetrahydromethanopterin formyltransferase, gene ffsA (Mfla_1664), UniProt Q1H0Q5, EC 2.3.1.101
  N-formylmethanofuran + 5,6,7,8-tetrahydromethanopterin + H(+) = N(5)-formyl-5,6,7,8-tetrahydromethanopterin + methanofuran [RHEA:18061]
  Location: Cytoplasm
  Evidence for the pathway: by sequence model
